Ligand: Ccn3
Organism: Mus musculus
Protein name: CCN family member 3

Receptors in cell-cell communication lists:
1. Notch1 (Neurogenic locus notch homolog protein 1): listed by CellTalkDB, ConnectomeDB2025, OmniPath ligrecextra, Skelly 2018; stimulation; PMID 15906253, 12050162, 24308033, 16713569, 23331499
2. Plxna1 (Plexin-A1): listed by OmniPath ligrecextra, Skelly 2018; PMID 32196115
3. Itga5 (Integrin alpha-5): listed by ConnectomeDB2025; inferred from the human pair; PMID 12695522
4. Itga6 (Integrin alpha-6): listed by ConnectomeDB2025; inferred from the human pair; PMID 12695522
5. Itgav (Integrin alpha-V): listed by ConnectomeDB2025; inferred from the human pair; PMID 12695522
6. Itgb1 (Integrin beta-1): listed by ConnectomeDB2025; inferred from the human pair; PMID 12695522
7. Itgb3 (Integrin beta-3): listed by ConnectomeDB2025; inferred from the human pair; PMID 12695522